Reaction: ATP + Fructoseisoleucine <-> ADP + Fructoseisoleucine 6-phosphate (SABIO-RK)

Bacillus subtilis: Phosphotransferases with an alcohol group as acceptor (EC 2.7.1).
  ATP + Fructoseisoleucine => ADP + Fructoseisoleucine 6-phosphate; recombinant; pH 7.1, 30 °C; concentration(unknown compound) 0.0008 mg/ml, Vmax 5e-05 katal g^-1, concentration(Fructoseisoleucine) 0.001 M, Km(Fructoseisoleucine) 5e-05 M, concentration(ATP) 0.001 M